Stabilization and accumulation of cytoplasmic beta-catenin (Canonical) ( Mammalian Wnt signaling pathway Diagram )
Source: INOH, through Pathway Commons. Organism: Homo sapiens.
Pathway Commons derived these pairs by rule from the database's reactions. Any PMIDs belong to those reactions, and may not test the pair. Where INOH names a whole class, such as kinases, every member is listed, tested or not.

Binary relations derived from the pathway's reactions:
- Found in complexes with one another: AXIN1, DVL1, GSK3B [PMID 10906131, 11157977, 11818547, 14681455, 15972957, 23169527 and 3 more].
- Found in complexes with one another: AXIN2, DVL1, GSK3B [PMID 14681455, 23169527, 25200911].
- Found in complexes with one another: DVL1, FRAT1, GSK3B [PMID 14681455].
- Found in complexes with one another: DVL1, FRAT2, GSK3B [PMID 14681455].
- Found in complexes with one another: DVL1, FZD1.
- Found in complexes with one another: DVL1, FZD10.
- Found in complexes with one another: DVL1, FZD2.
- Found in complexes with one another: DVL1, FZD3.
- Found in complexes with one another: DVL1, FZD4.
- Found in complexes with one another: DVL1, FZD5.
- Found in complexes with one another: DVL1, FZD6.
- Found in complexes with one another: DVL1, FZD7.
- Found in complexes with one another: DVL1, FZD8.
- Found in complexes with one another: DVL1, FZD9.
- Found in complexes with one another: AXIN1, DVL1P1, GSK3B.
- Found in complexes with one another: AXIN2, DVL1P1.
- Found in complexes with one another: DVL1P1, FRAT1.
- Found in complexes with one another: DVL1P1, FRAT2.
- Found in complexes with one another: DVL1P1, FZD1.
- Found in complexes with one another: DVL1P1, FZD10.
- Found in complexes with one another: DVL1P1, FZD2.
- Found in complexes with one another: DVL1P1, FZD3.
- Found in complexes with one another: DVL1P1, FZD4.
- Found in complexes with one another: DVL1P1, FZD5.
- Found in complexes with one another: DVL1P1, FZD6.
- Found in complexes with one another: DVL1P1, FZD7.
- Found in complexes with one another: DVL1P1, FZD8.
- Found in complexes with one another: DVL1P1, FZD9.
- Found in complexes with one another: AXIN1, DVL2, GSK3B.
- Found in complexes with one another: AXIN2, DVL2.
- Found in complexes with one another: DVL2, FRAT1.
- Found in complexes with one another: DVL2, FRAT2.
- Found in complexes with one another: DVL2, FZD1.
- Found in complexes with one another: DVL2, FZD10.
- Found in complexes with one another: DVL2, FZD2.
- Found in complexes with one another: DVL2, FZD3.
- Found in complexes with one another: DVL2, FZD4.
- Found in complexes with one another: DVL2, FZD5.
- Found in complexes with one another: DVL2, FZD6.
- Found in complexes with one another: DVL2, FZD7.
- Found in complexes with one another: DVL2, FZD8.
- Found in complexes with one another: DVL2, FZD9.
- Found in complexes with one another: AXIN1, DVL3, GSK3B.
- Found in complexes with one another: AXIN2, DVL3.
- Found in complexes with one another: DVL3, FRAT1.
- Found in complexes with one another: DVL3, FRAT2.
- Found in complexes with one another: DVL3, FZD1.
- Found in complexes with one another: DVL3, FZD10.
- Found in complexes with one another: DVL3, FZD2.
- Found in complexes with one another: DVL3, FZD3.
- Found in complexes with one another: DVL3, FZD4.
- Found in complexes with one another: DVL3, FZD5.
- Found in complexes with one another: DVL3, FZD6.
- Found in complexes with one another: DVL3, FZD7.
- Found in complexes with one another: DVL3, FZD8.
- Found in complexes with one another: DVL3, FZD9.
- Found in complexes with one another: APC, AXIN1, CTNNB1, GSK3B [PMID 10906131, 11157977, 11818547, 14681455, 16188939, 23169527 and 2 more].
- Found in complexes with one another: AXIN1, LRP5.
- Found in complexes with one another: AXIN1, LRP6.
- Found in complexes with one another: APC, AXIN2, CTNNB1 [PMID 14681455, 23169527, 25200911].
- Found in complexes with one another: AXIN2, LRP5.
- Found in complexes with one another: AXIN2, LRP6.

Genes (23): APC, AXIN1, AXIN2, CTNNB1, DVL1, DVL1P1, DVL2, DVL3, FRAT1, FRAT2, FZD1, FZD10, FZD2, FZD3, FZD4, FZD5, FZD6, FZD7, FZD8, FZD9, GSK3B, LRP5, LRP6